Disease: Multiple exostoses
KEGG disease H00122
Category: Inherited metabolic disorder

Hereditary multiple exostoses syndrome is the most frequent glycosylation defect, which is characterized by benign osteochondromas on the ends of long bones.

## Genes
  (EXT1) EXT1 (exostosin glycosyltransferase 1)
  (EXT2) EXT2 (exostosin glycosyltransferase 2)

## Pathways
  Glycosaminoglycan biosynthesis - heparan sulfate / heparin (hsa00534)

## Networks
  Glycosaminoglycan biosynthesis (nt06029)

## Parent group
  Heparan sulfate proteoglycan gene defects

## Classification
  Human diseases in ICD-11 classification > 20 Developmental anomalies > Multiple developmental anomalies or syndromes > LD24  Syndromes with skeletal anomalies as a major feature
  Pathway-based classification of diseases > Glycan/glycoprotein metabolism > nt06029  Glycosaminoglycan biosynthesis

## Cross-references
  ICD-11: LD24.20
  MeSH: D005097
  OMIM: 133700 133701

## References
  Nadanaka S and Kitagawa H. Heparan sulphate biosynthesis and disease. J Biochem 144:7-14 (2008) doi:10.1093/jb/mvn040
  Wuyts W and Van Hul W. Molecular basis of multiple exostoses: mutations in the EXT1 and EXT2 genes.
